Exploration of Nutraceutical Potentials of Isorhapontigenin, Oxyresveratrol and Pterostilbene: A Metabolomic Approach
Exploration of Nutraceutical Potentials of Isorhapontigenin, Oxyresveratrol and Pterostilbene: A Metabolomic Approach. Yu Dai, et al. Int J Mol Sci. 2024 Oct;25(20). PMC11507072, F9

Metabolic pathway analysis in cardiac samples: (A) RES, (B) PTS, (C) OXY and (D) ISO
